# C1b-C2a:N1a-*:C1b-C2b; C1b-C2b:*-*:C1b+C5a-C2a+C5a
KEGG reaction class RC00835 (atom-type changes at the reaction centre, the different atoms and the matched atoms)

[Substrate-product pairs]
- Propenoyl-CoA / beta-Alanyl-CoA

[Reactions]
- beta-Alanyl-CoA <=> Propenoyl-CoA + Ammonia (R03046)

[Pathways]
- beta-Alanine metabolism (rn00410)
- Propanoate metabolism (rn00640)
